15-cis-phytoene synthase
Rhea reaction RHEA:34475

Enzyme classification: EC 2.5.1.32, 15-cis-phytoene synthase
Equation: 2 (2E,6E,10E)-geranylgeranyl diphosphate = 15-cis-phytoene + 2 diphosphate
Left side:
- 2 x (2E,6E,10E)-geranylgeranyl diphosphate [2-trans,6-trans,10-trans-geranylgeranyl diphosphate(3−)]: CHEBI:58756; formula C20H33O7P2, charge -3; SMILES CC(C)=CCC/C(C)=C/CC/C(C)=C/CC/C(C)=C/COP(=O)([O-])OP(=O)([O-])[O-]
Right side:
- 15-cis-phytoene: CHEBI:27787; formula C40H64, charge 0; SMILES CC(C)=CCC/C(C)=C/CC/C(C)=C/CC/C(C)=C/C=C\C=C(/C)CC/C=C(\C)CC/C=C(\C)CCC=C(C)C
- 2 x diphosphate [diphosphate(3−)]: CHEBI:33019; formula HO7P2, charge -3; SMILES O=P([O-])([O-])OP(=O)([O-])O
Reaction SMILES (left to right): CC(C)=CCC/C(C)=C/CC/C(C)=C/CC/C(C)=C/COP(=O)([O-])OP(=O)([O-])[O-].CC(C)=CCC/C(C)=C/CC/C(C)=C/CC/C(C)=C/COP(=O)([O-])OP(=O)([O-])[O-]>>CC(C)=CCC/C(C)=C/CC/C(C)=C/CC/C(C)=C/C=C\C=C(/C)CC/C=C(\C)CC/C=C(\C)CCC=C(C)C.O=P([O-])([O-])OP(=O)([O-])O.O=P([O-])([O-])OP(=O)([O-])O
Status: approved, chemically balanced.
Gene Ontology function: GO:0046905 15-cis-phytoene synthase activity
Cross-references: MetaCyc RXN-13323; KEGG R10177
Comment: Multi-step reaction: RHEA:22296 and RHEA:34479

Enzymes curated in Swiss-Prot (40 proteins, 35 organisms):
- Arabidopsis thaliana (Mouse-ear cress): PSY1, Phytoene synthase 1, chloroplastic (P37271; physiological direction left-to-right; experimental; PMID:25675505)
- Blakeslea trispora (Choanephora trispora): carRA, Bifunctional lycopene cyclase/phytoene synthase (Q67GH9; physiological direction left-to-right; experimental; PMID:15345447)
- Capsicum annuum (Capsicum pepper): PSY1, Bifunctional 15-cis-phytoene synthase, chromoplastic (P37272; physiological direction left-to-right; experimental; PMID:16578835)
- Enterobacter agglomerans (Erwinia herbicola) (Pantoea agglomerans): crtB, 15-cis-phytoene synthase (D5KXJ0; physiological direction left-to-right; experimental; PMID:12641468)
- Fusarium fujikuroi (Bakanae and foot rot disease fungus) (Gibberella fujikuroi): carRA, Bifunctional lycopene cyclase/phytoene synthase (Q8X0Z1; physiological direction left-to-right; experimental; PMID:12172798)
- Gibberella fujikuroi (strain CBS 195.34 / IMI 58289 / NRRL A-6831) (Bakanae and foot rot disease fungus) (Fusarium fujikuroi): carRA, Bifunctional lycopene cyclase/phytoene synthase (S0EQ07; physiological direction left-to-right; experimental; PMID:12172798)
- Mucor circinelloides f. lusitanicus (Mucor racemosus var. lusitanicus): CARRP, Bifunctional lycopene cyclase/phytoene synthase (Q9UUQ6; physiological direction left-to-right; experimental; PMID:10951210)
- Neurospora crassa (strain ATCC 24698 / 74-OR23-1A / CBS 708.71 / DSM 1257 / FGSC 987): al-2, Bifunctional lycopene cyclase/phytoene synthase (P37295; physiological direction left-to-right; experimental; PMID:11862485, PMID:16928467)
- Oryza sativa subsp. japonica (Rice): PSY3, Phytoene synthase 3, chloroplastic (B6UV92; physiological direction left-to-right; experimental; PMID:18326788); PSY2, Phytoene synthase 2, chloroplastic (Q2QLV9; physiological direction left-to-right; experimental; PMID:15247400); PSY1, Phytoene synthase 1, chloroplastic (Q5Z5B7; physiological direction left-to-right; experimental; PMID:15793573)
- Pantoea ananas (Erwinia uredovora): crtB, 15-cis-phytoene synthase (P21683; physiological direction left-to-right; experimental; PMID:9593819)
- Paracoccus sp. (strain N81106 / MBIC 01143) (Agrobacterium aurantiacum): crtB, 15-cis-phytoene synthase (P54975; physiological direction left-to-right; experimental; PMID:7592436)
- Phaffia rhodozyma (Yeast) (Xanthophyllomyces dendrorhous): crtYB, Bifunctional lycopene cyclase/phytoene synthase (Q7Z859; physiological direction left-to-right; experimental; PMID:10589832)
- Phycomyces blakesleeanus (strain ATCC 8743b / DSM 1359 / FGSC 10004 / NBRC 33097 / NRRL 1555): carRA, Bifunctional lycopene cyclase/phytoene synthase (Q9P854; physiological direction left-to-right; experimental; PMID:11172012)
- Synechococcus elongatus (strain ATCC 33912 / PCC 7942 / FACHB-805) (Anacystis nidulans R2): crtB, 15-cis-phytoene synthase (P37269; physiological direction left-to-right; experimental; PMID:1537409)
- Synechocystis sp. (strain ATCC 27184 / PCC 6803 / Kazusa): crtB, 15-cis-phytoene synthase (P37294; physiological direction left-to-right; experimental; PMID:8018713)
- Zea mays (Maize): PSY3, Phytoene synthase 3, chloroplastic (B0KZ40; physiological direction left-to-right; experimental; PMID:18162592); PSY1, Phytoene synthase 1, chloroplastic (P49085; physiological direction left-to-right; experimental; PMID:15247400); PSY2, Phytoene synthase 2, chloroplastic (Q6EI12; physiological direction left-to-right; experimental; PMID:15247400)
- Aspergillus niger (strain ATCC MYA-4892 / CBS 513.88 / FGSC A1513): An07g00800, Bifunctional lycopene cyclase/phytoene synthase (A2QM49; physiological direction left-to-right; by similarity)
- Aspergillus oryzae (strain ATCC 42149 / RIB 40) (Yellow koji mold): AO090020000159, Bifunctional lycopene cyclase/phytoene synthase (Q2U4X9; physiological direction left-to-right; by similarity)
- Colletotrichum graminicola (strain M1.001 / M2 / FGSC 10212) (Maize anthracnose fungus) (Glomerella graminicola): GLRG_02475, Bifunctional lycopene cyclase/phytoene synthase (E3Q717; physiological direction left-to-right; by similarity)
- Cucumis melo (Muskmelon): PSY, Phytoene synthase, chloroplastic (P49293; physiological direction left-to-right)
- Daucus carota (Wild carrot): PSY, Phytoene synthase, chloroplastic (Q9SSU8; physiological direction left-to-right)
- Leptosphaeria maculans (strain JN3 / isolate v23.1.3 / race Av1-4-5-6-7-8) (Blackleg fungus) (Phoma lingam): Lema_P114090.1, Bifunctional lycopene cyclase/phytoene synthase (E4ZUB5; physiological direction left-to-right; by similarity)
- Limnospira platensis (Arthrospira platensis): crtB, Phytoene synthase (O07333; physiological direction left-to-right)
- Mycosarcoma maydis (Corn smut fungus) (Ustilago maydis): UMAG_06287, Bifunctional lycopene cyclase/phytoene synthase (Q4P0S6; physiological direction left-to-right; by similarity)
- Nannizzia gypsea (strain ATCC MYA-4604 / CBS 118893) (Arthroderma gypseum): MGYG_02096, Bifunctional lycopene cyclase/phytoene synthase (E4UPP6; physiological direction left-to-right; by similarity)
- Narcissus pseudonarcissus (Daffodil): PSY, Phytoene synthase, chloroplastic (P53797; physiological direction left-to-right)
- Oncidium hybrid cultivar (Orchid): PSY, Phytoene synthase, chloroplastic (Q52QW5; physiological direction left-to-right)
- Parastagonospora nodorum (strain SN15 / ATCC MYA-4574 / FGSC 10173) (Glume blotch fungus) (Phaeosphaeria nodorum): SNOG_00339, Bifunctional lycopene cyclase/phytoene synthase (Q0V6M5; physiological direction left-to-right; by similarity)
- Podospora anserina (strain S / ATCC MYA-4624 / DSM 980 / FGSC 10383) (Pleurage anserina): Pa_1_15240, Bifunctional lycopene cyclase/phytoene synthase (B2ATB0; physiological direction left-to-right; by similarity)
- Pyrenophora tritici-repentis (strain Pt-1C-BFP) (Wheat tan spot fungus) (Drechslera tritici-repentis): PTRG_07366, Bifunctional lycopene cyclase/phytoene synthase (B2WAQ3; physiological direction left-to-right; by similarity)
- Solanum lycopersicum (Tomato) (Lycopersicon esculentum): PSY1, Phytoene synthase 1, chloroplastic (P08196; physiological direction left-to-right); PSY2, Phytoene synthase 2, chloroplastic (P37273; physiological direction left-to-right)
- Sordaria macrospora (strain ATCC MYA-333 / DSM 997 / K(L3346) / K-hell): SMAC_01277, Bifunctional lycopene cyclase/phytoene synthase (D1Z4K7; physiological direction left-to-right; by similarity)
- Sporisorium reilianum (strain SRZ2) (Maize head smut fungus): sr13176, Bifunctional lycopene cyclase/phytoene synthase (E6ZZ11; physiological direction left-to-right; by similarity)
- Streptomyces coelicolor (strain ATCC BAA-471 / A3(2) / M145): crtB/uppS3, Bifunctional protein CrtB/UppS (Q9ACU1; physiological direction left-to-right; by similarity)
- Trichophyton verrucosum (strain HKI 0517): TRV_03236, Bifunctional lycopene cyclase/phytoene synthase (D4D802; physiological direction left-to-right; by similarity)

Literature: PMID:4819767, PMID:7896759
